A human disease entry

Genes:
- (PFBMFT1) TERT (telomerase reverse transcriptase)
- (PFBMFT2) TERC (telomerase RNA component)
- (ILD1) SFTPA1 (surfactant protein A1)
- (ILD2) SFTPA2 (surfactant protein A2)
- (ILD2) MUC5B (mucin 5B, oligomeric mucus/gel-forming)
- SFTPC (surfactant protein C)

Drugs:
- Prednisolone sodium phosphate
- Prednisone
- Nintedanib esylate
- Nerandomilast
- Pirfenidone

This disease is Idiopathic pulmonary fibrosis.
KEGG disease H01299
Category: Respiratory system disease

Idiopathic pulmonary fibrosis is a scarring lung disease that presents in older adults with shortness of breath and cough. Mutations in surfactant protein C (SFTPC), surfactant protein A (SFTPA), telomerase reverse transcriptase (TERT), and telomerase RNA component (TERC) have been identified in familial cases of pulmonary fibrosis. Recently, promoter variant of MUC5B was confirmed as an idiopathic pulmonary fibrosis risk variant.

Subgroups:
- Pulmonary fibrosis and/or bone marrow failure, telomere-related (PEBMFT)

Classification:
- Human diseases in ICD-11 classification > 12 Diseases of the respiratory system > Respiratory diseases principally affecting the lung interstitium > CB03  Idiopathic interstitial pneumonitis

Cross-references:
- ICD-11: CB03.4
- OMIM: 614742 614743 619611 178500

References:
- Heinrich S et al. Surfactant protein A--from genes to human lung diseases. Curr Med Chem 13:3239-52 (2006) doi:10.2174/092986706778773112
- Lawson WE et al. Genetics in pulmonary fibrosis--familial cases provide clues to the pathogenesis of idiopathic pulmonary fibrosis. Am J Med Sci 341:439-43 (2011) doi:10.1097/MAJ.0b013e31821a9d7a
- Lehtonen ST et al. Pirfenidone and nintedanib modulate properties of fibroblasts and myofibroblasts in idiopathic pulmonary fibrosis. Respir Res 17:14 (2016) PMID:26846335 [drug]
- Travis WD et al. An official American Thoracic Society/European Respiratory Society statement: Update of the international multidisciplinary classification of the idiopathic interstitial pneumonias. Am J Respir Crit Care Med 188:733-48 (2013) PMID:24032382 [marker]
- Yamaguchi H et al. Mutations in TERT, the gene for telomerase reverse transcriptase, in aplastic anemia. N Engl J Med 352:1413-24 (2005) PMID:15814878 [TERT]
- Vulliamy T et al. Association between aplastic anaemia and mutations in telomerase RNA. Lancet 359:2168-70 (2002) PMID:12090986 [TERC]
- Selman M et al. Surfactant protein A and B genetic variants predispose to idiopathic pulmonary fibrosis. Hum Genet 113:542-50 (2003) PMID:13680361 [SFTPA1]
- Wang Y et al. Genetic defects in surfactant protein A2 are associated with pulmonary fibrosis and lung cancer. Am J Hum Genet 84:52-9 (2009) PMID:19100526 [SFTPA2]
- Zhang Y et al. A variant in the promoter of MUC5B and idiopathic pulmonary fibrosis. N Engl J Med 364:1576-7 (2011) PMID:21506748 [MUC5B]
- Guillot L et al. New surfactant protein C gene mutations associated with diffuse lung disease. J Med Genet 46:490-4 (2009) PMID:19443464 [SFTPC]
